Drug: Stenbolone acetate (USAN)
KEGG drug D05925

Properties:
- Formula: C22H32O3
- Exact mass: 344.2351
- Mol weight: 344.49

Efficacy:
- Anabolic

Class:
- Hormonal agent
- DG01590  Androgen receptor agonist
- DG01605  Anabolic steroid

Classification:
- Drug groups > Hormonal agent > DG01590  Androgen receptor agonist > DG01605  Anabolic steroid

Cross-references:
- CAS: 1242-56-4
- PubChem: 47207583
- LigandBox: D05925
- NIKKAJI: J7.470E
